Organism: Mus musculus

Receptors in cell-cell communication lists:
1. Avpr2 (Vasopressin V2 receptor): listed by MEBOCOST; metabolite receptor; PMID 24706579
2. Gprc6a (G protein-coupled receptor family C group 6 member A): listed by MEBOCOST; metabolite receptor; PMID 22714012
3. Slc38a4 (Sodium-coupled neutral amino acid transporter 4): listed by MEBOCOST; metabolite transporter
4. Slc7a1 (High affinity cationic amino acid transporter 1): listed by MEBOCOST; metabolite transporter; PMID 33209975, 17325243, 33639836, 23831616, 22144986, 19067360
5. Slc7a2 (Cationic amino acid transporter 2): listed by MEBOCOST; metabolite transporter
6. Slc7a3 (Cationic amino acid transporter 3): listed by MEBOCOST; metabolite transporter

Ligand: L-Arginine